MNXR137104: (R,R)-Tartaric acid transport via proton symport

Reaction: 2 PMF (MNXM01) [side 1] + (2R,3R)-tartrate (MNXM737997) [side 1] = 2 PMF (MNXM01) [side 2] + (2R,3R)-tartrate (MNXM737997) [side 2]
Mass and charge balanced. Transport between compartments.
Compounds:
- PMF (MNXM01; mnx:PMF), H, charge 1, SMILES [H+]
- (2R,3R)-tartrate (MNXM737997; chebi:30924), C4H4O6, charge -2, SMILES O=C([O-])[C@H](O)[C@@H](O)C(=O)[O-]

The same reaction in each source database:
- ModelSEED rxn12591 ((R,R)-Tartaric acid transport via proton symport): 2 H+ [outside] + Tartrate [outside] = 2 H+ [inside] + Tartrate [inside]
